TIGAR (chromosome 12 open reading frame 5)
Signalling relations curated in SPIKE. Organism: Homo sapiens.

Upstream: TP53 activates (+) TIGAR by transcription regulation [Bensaad 2006, PMID 16839880]
Upstream: ATR regulates (effect not stated) TIGAR by phosphorylation. Stokes et al (Comb Lab) [Stokes 2007, PMID 18077418]
Upstream: ATM regulates (effect not stated) TIGAR by phosphorylation [Matsuoka 2007, PMID 17525332]